Left side:
- (S)-norprotosinomenine [(S)-norprotosinomenium]: CHEBI:231630; formula C18H22NO4, charge 1; SMILES COc1ccc(C[C@@H]2[NH2+]CCc3cc(O)c(OC)cc32)cc1O
- S-adenosyl-L-methionine [S-adenosyl-L-methionine zwitterion]: CHEBI:59789; formula C15H23N6O5S, charge 1; SMILES C[S+](CC[C@H]([NH3+])C(=O)[O-])C[C@H]1O[C@@H](n2cnc3c(N)ncnc32)[C@H](O)[C@@H]1O
Right side:
- (S)-6-O-methylnorprotosinomenine [(S)-6-O-methylnorprotosinomenium]: CHEBI:231632; formula C19H24NO4, charge 1; SMILES COc1ccc(C[C@@H]2[NH2+]CCc3cc(OC)c(OC)cc32)cc1O
- S-adenosyl-L-homocysteine [S-adenosyl-L-homocysteine zwitterion]: CHEBI:57856; formula C14H20N6O5S, charge 0; SMILES Nc1ncnc2c1ncn2[C@@H]1O[C@H](CSCC[C@H]([NH3+])C(=O)[O-])[C@@H](O)[C@H]1O
- H(+) [hydron]: CHEBI:15378; formula H, charge 1; SMILES [H+]
Reaction SMILES (left to right): COC1=CC2=C(C=C1O)CC[NH2+][C@H]2CC1=CC(O)=C(OC)C=C1.C[S+](CC[C@H]([NH3+])C(=O)[O-])C[C@H]1O[C@@H](N2C=NC3=C2N=CN=C3N)[C@H](O)[C@@H]1O>>COC1=CC2=C(C=C1OC)[C@H](CC1=CC(O)=C(OC)C=C1)[NH2+]CC2.NC1=NC=NC2=C1N=CN2[C@@H]1O[C@H](CSCC[C@H]([NH3+])C(=O)[O-])[C@@H](O)[C@H]1O.[H+]
Status: approved, chemically balanced.

Enzymes curated in Swiss-Prot (1 proteins, 1 organisms):
- Carapichea ipecacuanha (Ipecac) (Callicocca ipecacuanha): OMT1, Cephaeline 6'-O-methyltransferase IpeOMT1 (D3KY98; physiological direction left-to-right; experimental; PMID:20061395)

Literature: PMID:20061395

These participants make up RHEA:80695: (S)-norprotosinomenine + S-adenosyl-L-methionine = (S)-6-O-methylnorprotosinomenine + S-adenosyl-L-homocysteine + H(+)
